# VEGF family
Organism: Homo sapiens
Source: ICELLNET, subfamily

Members (12):
- BSG, DCN, FLT1, FLT4, GREM1, KDR, PGF, TIMP3, VEGFA, VEGFB, VEGFC, VEGFD